Brimonidine Tartrate
Eliomys quercinus, Comparative Toxicogenomics Database, MeSH D000068438

Effects on cell and tissue processes:
- Brimonidine Tartrate affects the reaction [ADA results in increased lipid catabolic process], in Adipocytes (PMID 7910434)
